Pathway figure: One-carbon metabolism
Paper: Nutritional Manipulation of One-Carbon Metabolism: Effects on Arsenic Methylation and Toxicity. Megan N. Hall, et al. J Toxicol. 2012;2012:595307. PMC3317163, Figure 2
Possible Homo sapiens genes, matched automatically to the figure's text: MTR, BHMT, AS3MT

Caption: One-carbon metabolism. (1) Folic acid, arising from fortified foods or nutritional supplements, is reduced to dihydrofolate (DHF) and tetrahydrofolate (THF) by dihydrofolate reductase. (2) Serine hydroxymethyl-transferase transfers 1-carbon units from serine to THF, with PLP as a coenzyme, forming 5,10-methylene-THF and glycine. (3) 5,10-methyl THF reductase can reduce 5,10-methylene-THF to 5-methyl-THF. 5,10-methylene-THF can also generate DHF during the synthesis of thymidylate. After absorption from the GI tract, dietary folates can also enter the one-carbon metabolic pathway as 5 methyl THF. (4) In a reaction catalyzed by methionine synthetase and utilizing vitamin B12 as a cofactor, the methyl group of 5-methyl-THF is transferred to homocysteine (Hcys), generating methionine and THF. Alternatively, betaine can donate a methyl group for the remethylation of homocysteine to methionine in a reaction catalyzed by betaine homocysteine methyltransferase (BHMT). (5) Methionine adenosyltransferase activates methionine to form S-adenosylmethionine (SAM). (6) SAM is a methyl donor for a variety of acceptors, including guanidinoacetate (GAA—precursor to creatine), DNA, and As, in reactions that involve a number of methyltransferases. (7) The byproduct of these methylation reactions, s-adenosylhomocysteine (SAH), is hydrolyzed to generate Hcys. (8) Hcys is either used to regenerate methionine or is directed to the transsulfuration pathway.
